A lipid-related gene of Macaca mulatta (LIPID MAPS Proteome Database).

KEGG pathways: Glycerophospholipid metabolism
Reactome pathways: Acyl chain remodelling of PG; Glycerophospholipid biosynthesis; Metabolism; Metabolism of lipids and lipoproteins; Phospholipid metabolism
GO function: transferase activity, transferring acyl groups (IEA)
Domains: Phospholipid/glycerol acyltransferase

Together, these records describe Lpgat1, lysophosphatidylglycerol acyltransferase 1 (Macaca mulatta).